Pathway figure: The schematic diagram of ICA activation of BMP2–induced osteoblast differentiation in C2C12 cells
Paper: Icariin Promotes the Osteogenic Action of BMP2 by Activating the cAMP Signaling Pathway. Meng Chen, et al. Molecules. 2019 Nov;24(21):3875. PMC6864436, Figure 7
Possible Homo sapiens genes, matched automatically to the figure's text: BMP2, SMAD5, SMAD1, SMAD9, RUNX2

Caption: The schematic diagram of ICA activation of BMP2–induced osteoblast differentiation in C2C12 cells. ICA can stimulate the osteogenic activity of C2C12 cells with BMP-2 through the Smad1/5/9 and the cAMP/PKA/CREB signaling pathways.
